Relations of Homo sapiens PREX1 in PhosphoSitePlus, through Pathway Commons

PREX1 has its phosphorylation controlled by PRKACA [PMID 18187866, 22242915, 24719451, 26797121, 32661198]; PRKCD [PMID 21042280, 27788493].